4-Acetamidobutanoate
KEGG compound C02946
Also called: N4-Acetylaminobutanoate

Properties:
- Formula: C6H11NO3
- Exact mass: 145.0739
- Mol weight: 145.16

Reactions:
- 4-Aminobutanoate + Acetate <=> 4-Acetamidobutanoate + H2O (R01987, EC 3.5.1.63)
- N4-Acetylaminobutanal + NAD+ + H2O <=> 4-Acetamidobutanoate + NADH + H+ (R05050, EC 1.2.1.3)

Pathways:
- Arginine and proline metabolism (map00330)
- Metabolic pathways (map01100)

Modules:
- GABA biosynthesis, eukaryotes, putrescine => GABA (M00135)

Cross-references:
- PubChem: 5865
- ChEBI: 11951 17645
- J-GLOBAL: J35.110E
